Relations of Homo sapiens C4BPB in Comparative Toxicogenomics Database, through Pathway Commons
Gene-to-gene relations here were derived automatically, often by joining two papers through a shared chemical. They need not mean that one gene acts on the other.

C4BPB has its expression controlled by F5 [PMID 14551147].
C4BPB has its state changed by CA1 [PMID 23720494, 23896426]; EGF [PMID 1502195, 23896426]; HSPA1B [PMID 16513158, 23896426]; IFNA1 [PMID 16005709, 23896426]; IFNA13 [PMID 16005709, 23896426]; IFNG [PMID 19306086, 23896426]; IL1A [PMID 1502195, 9278552, 23896426]; IL1B [PMID 1502195, 23896426]; IL6 [PMID 16513158, 20471814, 21333594, 23896426]; LEP [PMID 10965932, 23896426]; MCOLN1 [PMID 20864526, 23896426]; MIR182 [PMID 22045813, 23896426]; MIR183 [PMID 22045813, 23896426]; MIR96 [PMID 22045813, 23896426]; NBDY [PMID 23720494, 23896426]; NGB [PMID 19154338, 23896426]; PPCDC [PMID 23720494, 23896426]; PSEN1 [PMID 21239495, 23896426]; SLC11A2 [PMID 19306086, 23896426]; SLC30A1 [PMID 18615482, 23896426]; SLC30A2 [PMID 17065149, 17126599, 17349999, 19494234, 19496757, 23896426]; SLC30A3 [PMID 17349999, 23896426]; SLC30A5 [PMID 17234632, 23896426]; SLC30A8 [PMID 16984975, 23896426]; SLC39A1 [PMID 11301334, 12888280, 14525987, 15322118, 17126599, 23896426 and 1 more].
C4BPB has its state changed by SLC39A4 [PMID 12801924, 14709598, 15322118, 17126599, 17202136, 23896426]; SLC39A6 [PMID 12839489, 17126599, 18272141, 23896426]; SLC39A8 [PMID 18390834, 23896426]; TNF [PMID 7532385, 16513158, 19306086, 23896426]; TRPM7 [PMID 23896426, 30770447]; TRPV5 [PMID 23896426, 23968883]; TRPV6 [PMID 21146870, 23896426].
C4BPB is affected by 1-naphthyl isothiocyanate [PMID 27344345]; 17alpha-ethynylestradiol [PMID 14551147]; 17beta-estradiol [PMID 20106945]; 4,4'-sulfonyldiphenol [PMID 25912373]; 5-fluorouracil [PMID 16584549]; O-methyleugenol [PMID 32234424]; Resveratrol [PMID 25888808]; Zinc deficiency; aflatoxin B1 [PMID 20106945, 22100608]; benzo[a]pyrene [PMID 27901495, 32234424]; cisplatin [PMID 27392435]; copper(II) sulfate [PMID 19549813]; cyclosporin A [PMID 20106945, 25562108]; dicrotophos [PMID 28302478]; levonorgestrel [PMID 14551147]; paracetamol [PMID 21420995, 29067470]; perfluorononanoic acid [PMID 32588087]; quercetin [PMID 21632981]; silicon dioxide [PMID 25895662]; sodium arsenite [PMID 29301061]; triclosan [PMID 30510588]; valproic acid [PMID 29154799].